Organism: Homo sapiens

Ligands in cell-cell communication lists:
AGT (Angiotensinogen): listed by NicheNet v1; predicted
APLN (Apelin): listed by NicheNet v1; predicted
C5 (Complement C5): listed by NicheNet v1; predicted
CCL19 (C-C motif chemokine 19): listed by NicheNet v1; predicted
CCL20 (C-C motif chemokine 20): listed by NicheNet v1; predicted
CCL21 (C-C motif chemokine 21): listed by NicheNet v1; predicted
CCL25 (C-C motif chemokine 25): listed by NicheNet v1; predicted
CCL27 (C-C motif chemokine 27): listed by NicheNet v1; predicted
CCL28 (C-C motif chemokine 28): listed by NicheNet v1; predicted
CCL5 (C-C motif chemokine 5): listed by NicheNet v1; predicted
CORT (Cortistatin): listed by NicheNet v1; predicted
CXCL10 (C-X-C motif chemokine 10): listed by NicheNet v1; predicted
CXCL11 (C-X-C motif chemokine 11): listed by NicheNet v1; predicted
CXCL12 (Stromal cell-derived factor 1): listed by NicheNet v1; predicted
CXCL13 (C-X-C motif chemokine 13): listed by NicheNet v1; predicted
CXCL16 (C-X-C motif chemokine 16): listed by NicheNet v1; predicted
CXCL2 (C-X-C motif chemokine 2): listed by NicheNet v1; predicted
CXCL3 (C-X-C motif chemokine 3): listed by NicheNet v1; predicted
CXCL5 (C-X-C motif chemokine 5): listed by NicheNet v1; predicted
CXCL6 (C-X-C motif chemokine 6): listed by NicheNet v1; predicted
CXCL9 (C-X-C motif chemokine 9): listed by NicheNet v1; predicted
Farnesyl pyrophosphate: listed by MEBOCOST; metabolite receptor
GAL (Galanin peptides): listed by NicheNet v1; predicted
INSL5 (Insulin-like peptide INSL5): listed by NicheNet v1; predicted
Maleic acid: listed by MetaLinksDB; metabolite activation
NPY (Pro-neuropeptide Y): listed by NicheNet v1; predicted
PDYN (Proenkephalin-B): listed by NicheNet v1; predicted
PENK (Proenkephalin-A): listed by NicheNet v1; predicted
PF4 (Platelet factor 4): listed by NicheNet v1; predicted
PMCH (Pro-MCH): listed by NicheNet v1; predicted
PNOC (Prepronociceptin): listed by NicheNet v1; predicted
POMC (Pro-opiomelanocortin): listed by NicheNet v1; predicted
PPBP (Platelet basic protein): listed by NicheNet v1; predicted
PPY (Pancreatic polypeptide prohormone): listed by NicheNet v1; predicted
PYY (Peptide YY): listed by NicheNet v1; predicted
RLN3 (Relaxin-3): listed by NicheNet v1; predicted
SAA1 (Serum amyloid A-1 protein): listed by NicheNet v1; predicted
SDHA (Succinate dehydrogenase [ubiquinone] flavoprotein subunit, mitochondrial): listed by Pavlicev 2017
SDHB (Succinate dehydrogenase [ubiquinone] iron-sulfur subunit, mitochondrial): listed by Pavlicev 2017
SDHC (Succinate dehydrogenase cytochrome b560 subunit, mitochondrial): listed by Pavlicev 2017
SDHD (Succinate dehydrogenase [ubiquinone] cytochrome b small subunit, mitochondrial): listed by Pavlicev 2017
SST (Somatostatin): listed by NicheNet v1; predicted
Succinic acid: listed by MEBOCOST; metabolite receptor; PMID 25352636, 34270263, 33916314, 26808164, 33279412, 34301438, 29894669, 34233171

Receptor: SUCNR1
Protein name: Succinate receptor 1